Organism: Escherichia coli K-12

Components:
tetra-mu3-sulfido-tetrairon (CHEBI:49883)
hypC (Hydrogenase maturation factor HypC, UniProt P0AAM3)
hypD (Hydrogenase maturation factor HypD, UniProt P24192)
hypE (Carbamoyl dehydratase HypE, UniProt P24193)

Evidence: biological system reconstruction evidence based on inference from background scientific knowledge used in manual assertion (ECO:0005547)

Complex: HypCDE Ni-hydrogenase maturation complex
Complex Portal accession: CPX-5284

Required for the synthesis of the NiFe(CN)2(CO)bimetallic cofactor present in the active site of [NiFe]-hydrogenases (CPX-281, CPX-282, CPX-317). The hypC protein delivers Fe and CO2 to hypD, where CO is generated and the cyano groups are transferred to the iron by the HypEF complex (CPX-5281). The HypCDE complex delivers the Fe(CN)2CO group to the precursor of the hydrogenase large subunit.

Gene Ontology: protein-containing complex assembly (GO:0065003)